RUVBL1: pathway-derived functional interactions
Reactome functional interaction network. Organism: Homo sapiens.

RUVBL1 acts on [activation] CETN2, COPS2, COPS3, COPS4, COPS5, COPS6, COPS7A, COPS7B, COPS8, CUL4A, CUL4B, DDB1, DDB2, DKC1, GAR1, GPS1, ILK, NHP2, NOP10, RAD23B, RBX1, TERT, WRAP53, XPC.
RUVBL1 acts on [catalysis, same complex] H4C1.
RUVBL1 acts on [catalysis] H3-4.
RUVBL1 acts on and is inhibited (-) by [activation, inhibition] RPL11.
RUVBL1 is acted on by [expression control] FOS, GABPA, PBX3, SP1.
RUVBL1 is functionally linked, without direction, to [same complex, same reaction] RUVBL2.
RUVBL1 is functionally linked, without direction, to [same complex, shared input] ACTL6A, CENPC, CENPH, CENPI, CENPK, CENPL, CENPM, CENPN, CENPO, CENPP, CENPQ, CENPS, CENPT, CENPU, CENPW, CENPX, CTNNB1, ITGB3BP, KAT5, KNL1, LEF1, MIS18A, MIS18BP1, OIP5, TCF7L2, TRRAP, UCHL5.
RUVBL1 is functionally linked, without direction, to [same complex] ACTB, ACTR5, ACTR8, BRD8, CCNA1, CCNA2, CENPA, DMAP1, EP400, EPC1, HJURP, ING3, INO80, INO80B, INO80C, INO80D, INO80E, MCRS1, MEAF6, MORF4L1, MORF4L2, MRGBP, NFRKB, NPM1, PSMC5, RBBP4, RBBP7, TFPT, USP37, VPS72, YEATS4, YY1.
RUVBL1 is functionally linked, without direction, to [same reaction] CREBBP, EP300.
RUVBL1 is functionally linked, without direction, to [shared input] RSF1, SMARCA5.
RUVBL1 is inhibited by (-) [inhibition, same complex, shared input] MAX, MYC.